Regulon: AccB regulon
Organism: Escherichia coli K-12 MG1655
Source: RegulonDB 14.5
Regulator type: transcription factor
Targets: 2 genes (0 activated, 2 repressed, 0 both)
The accB gene encodes the biotin carboxyl carrier protein (BCCP), a component of acetyl CoA carboxylase . AccB is active as a dimer . The kinetics of the biotinylation reaction have been determined, and the N terminus does not appear to have any role in the modification . Biotinylation causes a large structural change in the C-terminal region of the protein . Biotinylation results in loss of conformational flexibility of the biotin interaction region ; a "thumb" domain comprising amino acids 94-101 fastens the biotin moiety to the surface of the protein and this interaction results in increased protein stability .
Encoded by: accB
Also called: FabE; AccB; apo-[acetyl-CoA:carbon-dioxide ligase (ADP forming)]; BCCP
Active forms: AccB

Regulated transcription units and genes:
- accBC (promoter accBp1, sigma70): accB, biotin carboxyl carrier protein; accC, biotin carboxylase
    repressor; weak evidence (gene expression analysis; inferred from mutant phenotype). PMID 14594796
